Organism: Drosophila melanogaster

Ligands in cell-cell communication lists:
- CCHa2 (Neuropeptide CCHamide-2): listed by FlyPhoneDB2; other; high rank; annotation

Receptor: CCHa2-R
Protein name: Neuropeptide CCHamide-2 receptor